seocalcitol
Bos taurus, Comparative Toxicogenomics Database, MeSH C078903

Seocalcitol analog results in increased expression of mRNA:
- CYP24A1 (PMID 17302875)

Seocalcitol results in increased expression of mRNA:
- CYP24A1 (PMID 17302875)

Seocalcitol analog results in decreased expression of mRNA:
- PTH (PMID 17302875)

Seocalcitol analog results in decreased expression of protein:
- PTH (PMID 17302875)

Seocalcitol results in decreased expression of mRNA:
- PTH (PMID 17302875)

Seocalcitol results in decreased expression of protein:
- PTH (PMID 17302875)

Interactions in context:
- Ketoconazole promotes the reaction [seocalcitol analog results in increased expression of CYP24A1 mRNA] (PMID 17302875)
- Ketoconazole promotes the reaction [seocalcitol results in increased expression of CYP24A1 mRNA] (PMID 17302875)
- seocalcitol analog promotes the reaction [Ketoconazole results in increased expression of CYP24A1 mRNA] (PMID 17302875)
- seocalcitol promotes the reaction [Ketoconazole results in increased expression of CYP24A1 protein] (PMID 17302875)
- Ketoconazole promotes the reaction [seocalcitol analog results in decreased expression of PTH mRNA] (PMID 17302875)
- Ketoconazole promotes the reaction [seocalcitol analog results in decreased expression of PTH protein] (PMID 17302875)
- Ketoconazole promotes the reaction [seocalcitol results in decreased expression of PTH mRNA] (PMID 17302875)
- Ketoconazole promotes the reaction [seocalcitol results in decreased expression of PTH protein] (PMID 17302875)
- seocalcitol analog promotes the reaction [Ketoconazole results in decreased expression of PTH mRNA] (PMID 17302875)
- seocalcitol analog promotes the reaction [Ketoconazole results in decreased expression of PTH protein] (PMID 17302875)
- seocalcitol promotes the reaction [Ketoconazole results in decreased expression of PTH mRNA] (PMID 17302875)
- seocalcitol promotes the reaction [Ketoconazole results in decreased expression of PTH protein] (PMID 17302875)
